Ankrah2021 - Genome scale metabolic model of Drosophila gut microbe Acetobacter fabarum (BioModels MODEL2002040002): Vitamin B1 (thiamine) biosynthesis
Organism: Acetobacter fabarum
7 reactions and 11 genes.

reaction | equation | compartment | EC | gene rule | PMID
GLYO | Glycine + O2 -> Dehydroglycine + Hydrogen peroxide + H+ | cytoplasm | 1.4.3.19 | HK20_00940 | -
THZPSN3: Thiazole phosphate synthesis | ATP + Dehydroglycine + 1-deoxy-D-xylulose 5-phosphate + H+ + IscS with bound sulfur + Nicotinamide adenine dinucleotide phosphate - reduced -> 4-Methyl-5-(2-phosphoethyl)-thiazole + AMP + CO2 + 2 H2O + IscS sulfur acceptor protein + Nicotinamide adenine dinucleotide phosphate + Diphosphate | cytoplasm | 2.8.1.7 | (HK20_08025 or HK20_08020) and HK20_00950 and HK20_09570 and HK20_00945 | -
TMPPP: Thiamine-phosphate diphosphorylase | 2-Methyl-4-amino-5-hydroxymethylpyrimidine diphosphate + 4-Methyl-5-(2-phosphoethyl)-thiazole + H+ -> Diphosphate + Thiamin monophosphate | cytoplasm | 2.5.1.3 | HK20_03425 or HK20_00955 | -
TMPKr | ATP + Thiamin monophosphate <-> ADP + Thiamine diphosphate | cytoplasm | 2.7.4.16 | HK20_04135 | -
HMPK1: Hydroxymethylpyrimidine kinase (ATP) | 4-Amino-5-hydroxymethyl-2-methylpyrimidine + ATP -> 4-Amino-2-methyl-5-phosphomethylpyrimidine + ADP + H+ | cytoplasm | 2.7.1.49 | HK20_08090 | -
PMPK: Phosphomethylpyrimidine kinase | 4-Amino-2-methyl-5-phosphomethylpyrimidine + ATP -> 2-Methyl-4-amino-5-hydroxymethylpyrimidine diphosphate + ADP | cytoplasm | 2.7.4.7 | HK20_08090 | -
AMPMS2: 4-amino-2-methyl-5-phosphomethylpyrimidine synthetase | 5-amino-1-(5-phospho-D-ribosyl)imidazole + H2O + Nicotinamide adenine dinucleotide -> 4-Amino-2-methyl-5-phosphomethylpyrimidine + 2 Formate + 3 H+ + Nicotinamide adenine dinucleotide - reduced | cytoplasm | 4.1.99.17 | HK20_02535 | -